Reaction catalysed:
- nigerose + phosphate = beta-D-glucose 1-phosphate + D-glucose
Rhea reactions: nigerose + phosphate = beta-D-glucose 1-phosphate + D-glucose (RHEA:32523)

Swiss-Prot proteins (1 in 1 organisms):
- Lachnoclostridium phytofermentans (strain ATCC 700394 / DSM 18823 / ISDg) (Clostridium phytofermentans): Cphy_1874 (A9KT32)

This is EC 2.4.1.279, nigerose phosphorylase.
Class: Transferases (EC 2.-.-.-) > Glycosyltransferases (EC 2.4.-.-) > Hexosyltransferases (EC 2.4.1.-)
Comments:
- The enzymes from Clostridium phytofermentans is specific for nigerose, and shows only 0.5% relative activity with kojibiose (cf. EC 2.4.1.230).
